FMOD (fibromodulin)
Signalling relations curated in SPIKE. Organism: Homo sapiens.

- Interacts with: TGFB1 (IP) [PMID 16189514]